pyrimidine ribonucleosides salvage II

Organism: Arabidopsis thaliana
Source: AraCyc PMN 17

Identifier: PWY-6556
Pathway class: Pyrimidine Nucleotide Salvage; Pyrimidine Ribonucleoside Degradation
Part of: superpathway of pyrimidine ribonucleosides salvage
Linked pathways: uracil -> uracil degradation I (reductive)
References: PMID 16669783, 19293370, 19563437, 21828290

Summary:
Supporting evidence for this pathway in Arabidopsis thaliana col: This pathway is on the list of Common Viridiplantae Pathways (CVP) generated for the COMET project, which includes pathways that are thought to be present in all or most Viridiplantae species including algae. All UPP pathways are automatically imported into databases regardless of Pathologic predictions. Summary from MetaCyc: General Background The essential ribonucleoside triphosphates (UTP and CTP) can be synthesized either de novo (see superpathway of pyrimidine ribonucleotides de novo biosynthesis) or by utilizing free pyrimidine bases (uracil and cytosine) or their nucleosides (uridine and cytidine) by importing them from the environment. Both free bases and nucleosides can be imported into the cell by specialized transporters [PMID 8982282, 22616996, 22857534]. On the other hand, nucleotides (which are phosphorylated) can not be imported due to their negative charge, and thus can not be salvaged from the environment. Salvage is very important for many types of organisms and cells. Studies with the plant Arabidopsis thaliana showed that uracil salvage is necessary for early development [PMID 19563437] and that uridine salvage plays a crucial role in photoassimilate allocation and partioning [PMID 21828290]. The inability to salvage uracil caused a light-dependent dramatic pale-green to albino phenotype, dwarfism and the inability to produce viable progeny in loss-of-function mutants [PMID 19563437]. In mammals it is generally accepted that only the liver and kidney maintain de novo pyrimidine and purine synthesis, and supply other tissues and organs, including the brain, with pyrimidine nucleosides (mainly uridine) and purine nucleosides and bases for nucleotide synthesis [PMID 11782482, 15772079, 16769123]. Any of the pyrimidine bases and pyrimidine nucleosides can in theory serve as a total source of pyrimidine for ribonucleoside triphosphates biosynthesis (and subsequently for deoxyribonucleoside triphosphates synthesis). It is well documented that yeast prefer to salvage nucleobases, while animals prefer the salvage of nucleosides. About This Pathway In this pathway, the pyrimidine nucleoside cytidine is first deaminated by deoxycytidine deaminase / cytidine deaminase to uridine [PMID 10024464, 10469156], which is hydrolyzed by uridine nucleosidase to free the pyrimidine base uracil by removal of the sugar ribose group [PMID 19293370]. The resulting uracil base can be salvaged to form a pyrimidine nucleotide (see pyrimidine nucleobases salvage I and pyrimidine ribonucleosides salvage I). Alternatively, uracil can be degraded to β-alanine by releasing NH3 and CO2 in a three step reductive pathway (uracil degradation I (reductive)). β-Alanine is a precursor of pentothenate and coenzyme A. The overall metabolic outcome of this pathway, the conversion of cytidine to uracil, can also be achieved by a different pathway, as described in pyrimidine ribonucleosides salvage III. Mammals do not have the enzyme uridine nucleosidase and thus can not salvage uridine by this pathway. Instead they utilize a nucleoside kinase-based pathway (see pyrimidine nucleobases salvage I).

Reaction steps:
1. H+ + H2O + cytidine => uridine + ammonium (EC 3.5.4.5; CYTIDEAM2-RXN)
   enzyme: cytidine deaminase, encoded by AT4G29610, AT4G29620, AT2G19570, AT4G29570, AT4G29600, AT4G29640, AT4G29580, AT4G29630, AT4G29650
2. uridine + H2O => D-ribofuranose + uracil (EC 3.2.2.3; URIDINE-NUCLEOSIDASE-RXN)
   enzyme: uridine nucleosidase, encoded by NSH2 (AT1G05620); located in cytosol; evidence: PMID 21235647. Note: NSH2 appears to act as an inosine-specific purine nucleosidase. Attempts to express it in a heterologous system for enzymatic characterization failed, but, overexpression of the NSH2 gene in Arabidopsis thaliana led to more than a doubling of the inosine hydrolysis activity. No other pyrimidine or purine tested in hydrolysis assays appeared to be used as substrates [PMID 21235647]. Transient over-expression of a GFP-tagged version of NSH2 in onion epidermal cells indicates that this enzyme localizes to the cytoplasm. Transcript expression analyses reveal an increase in NSH2 levels in older leaves suggesting that this protein may play a role in purine catabolic processes during leaf senescence [PMID 21235647].
   enzyme: uridine ribohydrolase, encoded by URH1 (AT2G36310); evidence: PMID 21235647, 19293370. Note: Uridine ribohydrolase, a critical enzyme for uridine degradation, has only been recently cloned from Arabidopsis An in vitro assay with the recombinant protein revealed that uridine is the preferred substrate CITS: [19293370]|.. xanthosine was also somewhat favored with a maximal catalytic activity only about 6-fold lower than for uridine [PMID 21235647]. Inosine was hydrolyzed at a much lower rate, and adenosine was even less effective as a substrate. NSH1/URH1 can also act on methyluridine [PMID 21235647]. Cytidine was not metabolized as a substrate [PMID 19293370]. Arabidopsis NSH1 over-expression mutants have an increased capability to degrade imported uridine. miRNA- repressed mutants had decreased ability to degrade uridine [PMID 19293370].
   enzyme: uridine nucleosidase, encoded by URH1 (AT2G36310); evidence: PMID 21235647, 19293370. Note: Uridine ribohydrolase, a critical enzyme for uridine degradation, has only been recently cloned from Arabidopsis An in vitro assay with the recombinant protein revealed that uridine is the preferred substrate CITS: [19293370]|.. xanthosine was also somewhat favored with a maximal catalytic activity only about 6-fold lower than for uridine [PMID 21235647]. Inosine was hydrolyzed at a much lower rate, and adenosine was even less effective as a substrate. NSH1/URH1 can also act on methyluridine [PMID 21235647]. Cytidine was not metabolized as a substrate [PMID 19293370]. Arabidopsis NSH1 over-expression mutants have an increased capability to degrade imported uridine. miRNA- repressed mutants had decreased ability to degrade uridine [PMID 19293370].

Genes (11): AT4G29610, AT4G29620, CDA1, AT4G29570, AT4G29600, AT4G29640, AT4G29580, AT4G29630, AT4G29650, URH2, URH1
